KAR5 (SGD:S000004669)
GO-CAM causal activity model. Organism: Saccharomyces cerevisiae S288C.

Annotated activities:
- KAR5 acts in karyogamy involved in conjugation with cellular fusion [PMID 10069807]
- KAR5 has no recorded molecular function [GO_REF:0000015]
Other statements:
- KAR5 (located in endoplasmic reticulum membrane) [PMID 9382856]
- KAR5 (located in mitochondrion) [PMID 16823961]